Phenobarbital
organism not stated, Comparative Toxicogenomics Database, MeSH D010634

Phenobarbital results in increased activity of protein:
- NR1I2, NR1I3 (PMID 16857725)
- CYP2B1 (PMID 10995255)

Phenobarbital results in increased expression of:
- CYP2B1, CYP2B2 (PMID 15890479)
- CYP2C9 (PMID 19445531)

Phenobarbital results in decreased expression of protein:
- IL2 (PMID 1506769)

Phenobarbital affects the localization of protein:
- NR1I3 (PMID 23091169)

Interactions in context:
- Phenobarbital affects the reaction [CYP3A4 protein results in increased metabolism of Nimodipine] (PMID 16269628)
- Phenobarbital binds to and results in decreased activity of EGFR protein (PMID 25949234)
- [Phenobarbital binds to and results in decreased activity of EGFR protein] which affects the localization of NR1I3 protein (PMID 25949234)
- NR1I2 protein binds to Phenobarbital (PMID 22429928)
- NR1I3 protein affects the susceptibility to Phenobarbital (PMID 23091169)
- Phenobarbital binds to and results in increased activity of NR1I3 protein (PMID 15833929, 21705713)
- TGFA affects the susceptibility to Phenobarbital (PMID 7923571)

Effects on cell and tissue processes:
- Phenobarbital results in decreased cell population proliferation, in Lymphocytes (PMID 1506769)
- Phenobarbital inhibits the reaction [Phenol results in increased chloride transmembrane transport] (PMID 30590068)
- Phenobarbital inhibits the reaction [N-Formylmethionine Leucyl-Phenylalanine results in increased leukocyte chemotaxis], in Neutrophils (PMID 1506769)
- Phenobarbital results in decreased lymphocyte activation, in Lymphocytes (PMID 1506769)
- Phenobarbital inhibits the reaction [Choline deficiency results in increased membrane lipid catabolic process] (PMID 3554467)
- Phenobarbital results in decreased monoatomic ion transport, in Lymphocytes (PMID 1506769)
- Phenobarbital inhibits the reaction [Phenol results in increased protein modification process] (PMID 30590068)
- Phenobarbital inhibits the reaction [Tetradecanoylphorbol Acetate affects regulation of membrane potential], in Neutrophils (PMID 1506769)
